Curated chemical-gene interactions, Comparative Toxicogenomics Database
Organism: Mus musculus

Interactions in context:
- the compound inhibits the reaction [[Ovalbumin co-treated with aluminum sulfate] results in increased expression of ATF4 mRNA] (PMID 27660012)
- the compound inhibits the reaction [[Ovalbumin co-treated with aluminum sulfate] results in increased expression of ATF4 protein] (PMID 27660012)
- the compound inhibits the reaction [[Ovalbumin co-treated with aluminum sulfate] results in increased secretion of CXCL1 protein] (PMID 27660012)
- the compound inhibits the reaction [[Ovalbumin co-treated with aluminum sulfate] results in increased expression of DDIT3 mRNA] (PMID 27660012)
- the compound inhibits the reaction [[Ovalbumin co-treated with aluminum sulfate] results in increased expression of DDIT3 protein] (PMID 27660012)
- the compound inhibits the reaction [[Ovalbumin co-treated with aluminum sulfate] results in increased expression of EIF2AK3 mRNA] (PMID 27660012)
- the compound inhibits the reaction [[Ovalbumin co-treated with aluminum sulfate] results in increased expression of EIF2AK3 protein] (PMID 27660012)
- the compound inhibits the reaction [[Ovalbumin co-treated with aluminum sulfate] results in increased expression of EIF2S1 mRNA] (PMID 27660012)
- the compound inhibits the reaction [[Ovalbumin co-treated with aluminum sulfate] results in increased phosphorylation of EIF2S1 protein] (PMID 27660012)
- the compound inhibits the reaction [[Ovalbumin co-treated with aluminum sulfate] results in increased expression of ERN1 mRNA] (PMID 27660012)
- the compound inhibits the reaction [[Ovalbumin co-treated with aluminum sulfate] results in increased expression of ERN1 protein] (PMID 27660012)
- the compound promotes the reaction [[Ovalbumin co-treated with aluminum sulfate] results in increased expression of IFNG protein] (PMID 27660012)
- the compound inhibits the reaction [[Ovalbumin co-treated with aluminum sulfate] results in increased expression of MAPK8 mRNA] (PMID 27660012)
- the compound inhibits the reaction [[Ovalbumin co-treated with aluminum sulfate] results in increased expression of MAPK8 protein] (PMID 27660012)
- the compound inhibits the reaction [[Ovalbumin co-treated with aluminum sulfate] results in increased expression of ORMDL3 mRNA] (PMID 27660012)
- the compound inhibits the reaction [[Ovalbumin co-treated with aluminum sulfate] results in increased expression of XBP1 mRNA] (PMID 27660012)
- the compound inhibits the reaction [[Ovalbumin co-treated with aluminum sulfate] results in increased expression of XBP1 protein] (PMID 27660012)

Compound: Gu-Ben-Fang-Xiao decoction (MeSH C000617791)
